Ancriviroc
organism not stated, Comparative Toxicogenomics Database, MeSH C438583

Ancriviroc results in decreased activity of protein:
- CCR5 (PMID 15644495)

Interactions in context:
- Ancriviroc inhibits the reaction [2,2-dichloro-1-(triphenylphosphonio)vinyl formamide perchlorate affects the localization of CCR5 protein] (PMID 16920949)
- Ancriviroc inhibits the reaction [2,2-dichloro-1-(triphenylphosphonio)vinyl formamide perchlorate results in decreased expression of CCR5 protein] (PMID 16920949)
